Toxins, Biological
Mus musculus, Comparative Toxicogenomics Database, MeSH D014118

Toxins, Biological affects the expression of mRNA:
- Ace, Ackr1, Ackr3, Actg1, Actn3, Acvr2a, Acvr2b, Acvrl1, Ada, Adam12, Adam15, Adam8, Adam9, Adh1, Adsl, Adss1, Ahr, Aimp1, Akt2, Alx4, Amh, Ampd3, Angpt1, Angpt2, Ap1g1, Ap1m2, Ap1s1, Ap2a1, Ap2m1, Ap3b1, Apoe, Areg, Ascl2, Asgr2, Atf1, Atf2, Atp5if1, Axl, B2m, Bambi, Bax, Bcl2l1, Bcl2l11, Bfsp1, Bgn, Birc3, Bmp15, Bmp2, Bmp6, Bmpr1b, Bmpr2, Bst1, C1qa, C1qb, C1qc, C3, Calm1, Calm2, Camk4, Capg, Casp14, Casp7, Casp8, Cav1, Cck, Ccl1, Ccl11, Ccl12, Ccl2, Ccl20, Ccl24, Ccl27a, Ccl4, Ccl5, Ccl6, Ccl7, Ccl9, Ccnb1, Ccnd3, Ccr10, Cd14, Cd151, Cd180, Cd2, Cd247, Cd24a, Cd27, Cd2ap, Cd36, Cd3d, Cd40, Cd44, Cd5, Cd63, Cd69, Cd7, Cd70, Cd79b, Cd80, Cd82, Cd83, Cdc25a, Cdh1, Cdh15, Cdk4, Cdkn1a, Cdkn1c, Cdkn2a, Cdkn2c, Cebpb, Cenpa, Cfl1, Cflar, Chek2, Ciita, Ckm, Ckmt1, Clec11a, Clec4e, Cnn1, Cnr1, Cntn1, Cntn3, Col1a1, Col3a1, Col7a1, Col8a1, Col9a1, Cox8a, Cr1l, Crip1, Cripto, Crx, Cryab, Crybb2, Csf1, Csf2, Csf3, Csf3r, Csnk2b, Cst3, Cstb, Ctla4, Ctnna2, Ctnnb1, Ctnnd2, Ctsb, Ctsh, Cxadr, Cxcl1 (PMID 19682533)
- Cxcl10, Cxcl13, Cxcl15, Cxcl2, Cxcl5, Cxcl9, Cxcr4, Cyp19a1, Dag1, Dbnl, Dcc, Dhfr, Dkk1, Dlk1, Dlx1, Dlx2, Dlx3, Dmd, Dnaja1, Dnajb3, Dnajb5, Dsc2, Dusp1, Dvl2, DYNLT1, E2f1, Ednrb, Efnb1, Efnb2, Egr2, Ei24, Elk3, Emp3, Eng, Entpd1, Epas1, Epb41l1, Nbl1, Epcam, Epha2, Erbb3, Esr1, Ets1, Evl, F3, Fas, Fcer1g, Fcgrt, Fdxr, Fgf10, Fgf2, Fgf3, Fgf5, Fgf7, Fgfr4, Flt3, Flt3l, Fn1, Folr1, Fos, Foxc1, Foxo1, Fscn1, Fst, Gabpb1, Gadd45a, Gadd45b, Gal, Gamt, Gapdh, Gart, Gata1, Gata2, Gata3, Gata5, Gbp2, Gch1, Gip, Gja3, Gja4, Gja5, Gjb3, Gjb4, Gjb5, Gjc1, Gli1, Glycam1, Gp5, Gpi1, Ackr5, Grb2, Gsk3b, Gsn, Gss, H2-Ab1, H2ax, H2az1, H2-DMa, H2-Ea, H2-Oa, H3f3b, Hhex, Hivep1, Hmga1, Hmmr, Hoxa13, Hoxa5, Hoxa9, Hoxd13, Hp, Hprt1, Hsp90ab1, Hsp90b1, Hspa4l, Hspa5, Hspb1, Hspd1, Ibsp, Icam1, Icam2, Icam4, Ifnar2, Ifngr2, Ifrd1, Igf2, Igf2r, Igfbp2, Igfbp3, Igfbp4, Igfbp6, Ighmbp2, Ihh, Ikbkg, Ikzf1, Il10, Il10rb, Il11, Il11ra1, Il12a, Il17b, Il18r1, Il1b, Il1r2, Il1rl1, Il1rn, Il2, Il21, Il23a, Il27ra, Il2rg, Il36a (PMID 19682533)
- Il4ra, Il5, Il6, Il6ra, Il7r, Il9r, Impdh2, Inhbb, Ins1, Insr, Irak1, Irf1, Irf5, Irf9, Itga2, Itga4, Itga6, Itgam, Itgb3, Itgb5, Itgb6, Itgb7, Itih1, Itk, Jak1, Jak3, Jun, Junb, Jund, Kdr, Kif1a, Kif3a, Kif3b, Kif3c, Kif5c, Kifc2, Kit, Kitl, Klf10, Klf3, Kpna1, Kras, Krt1, Krt13, Krt16, Krt17, Krt18, Krt19, Krt4, Krt6b, Ksr1, Lama2, Lama3, Lama5, Lamc1, Lamc2, Lamtor3, Lcp1, Ldha, Ldhb, Ldhc, Ldlr, Lgals1, Lgals3bp, Lif, Lta, Lta4h, Ltb4r1, Ltbr, Ly6a, Ly6e, Lyl1, Lyz1, Maf, Mag, Map2, Map2k3, Map2k4, Map2k5, Map3k1, Map3k11, Map3k2, Map6, Mapk11, Mapk12, Mapk3, Mapk6, Mapk7, Mapkapk2, Mapkapk5, Mapt, Mark2, Max, Mcm6, Mcm7, Mdh1, Mdh2, Mdk, Mdm2, Mef2c, Mef2d, Meox1, Mfge8, Mid1, Mkln1, Mknk1, Mmp11, Mmp12, Mmp14, Mmp15, Mmp16, Mmp17, Mmp19, Mmp1a, Mmp2, Mmp3, Mmp9, Mpl, Mrpl27, Mst1r, Mug1, Myb, Mybl2, Mybph, Myc, Myd88, Myl6, Mylpf, Myo1b, Myo6, Ncam1, Ncam2, Nck2, Nfat5, Nfatc1, Nfatc2, Nfkb1, Nfkb2, Nfkbia, Nfkbib, Nfkbil1, Nfyb, Ngf, Nid2, Nktr, Nkx2-6, Nmi, Nnt, Nodal, Nos1 (PMID 19682533)
- Nos2, Npas1, Nppc, Nptn, Nt5e, Ntrk2, Orm1, Osmr, Oxt, P2rx7, Pak1, Papss1, Pax7, Pdgfa, Pdgfb, Pdgfra, Pdgfrb, Pdx1, Pecam1, Pf4, Pfn1, Pglyrp1, Phox2b, Pias1, Pias2, Pim1, Pla2g4a, Plaur, Plek, Plp1, Pmp22, Pou2f3, Ppia, Ppp3cb, Ppp3cc, Ppp3r1, Prf1, Prm1, Prm2, Prph2, Psma2, Psmb10, Psmb5, Psmb7, Psmb8, Psmc1, Psmc5, Psmd4, Ptdss1, Ptn, Ptprc, Rac1, Rad17, Raf1, Rcan1, Rdh16, Rdh7, Rdx, Rela, Relb, Rgs2, Rln1, Rpl19, Rps17, Rps29, Rps6ka1, Rrm2, Rsad2, Runx1, Saa1, Saa3, Sap18, Satb1, Scg2, Sdc2, Sdc4, Selp, Sema3c, Sema3e, Sema4b, Sema4c, Sema5a, Sema5b, Serpina3k, Serpina3m, Serpina3n, Serpinb2, Serpinb6a, Serpinc1, Serpine1, Serpine2, Serpinf1, Sfn, Sgce, Sh2b1, Shh, Skp2, Sla, Slpi, Smad5, Smad6, Socs1, Socs3, Socs5, Socs6, Sod2, Sod3, Sox13, Sox3, Sp3, Spa17, Spi1, Spn, Spp1, Srgn, Stam, Stat1, Stat2, Stat3, Stat4, Stat5a, Stx2, Tab1, Tac1, Tagln, Tal1, Tank, Tap1, Tap2, Tbk1, Tcf21, Tfap2c, Tfcp2, Tfeb, Tff2, Tfpi2, Tgfb1, Tgfb2, Tgfbr3, Tgm2, Thbs2, Thbs4, Thy1, Tial1, Timp1, Timp2, Timp3, Tirap, Tle3, Tlr2 (PMID 19682533)
- Tlr6, Tm4sf1, Tnf, Tnfaip3, Tnfrsf1b, Tnfrsf4, Tnfrsf8, Tnfrsf9, Tnfsf10, Tnfsf4, Tnfsf8, Tnfsf9, Tnnc1, Tnni3, Tollip, Tpm2, Traf2, Traf5, Trap1a, Trim11, Trim27, Tshb, Tubb4a, U2af1, Ubb, Ubc, Ucp3, Uqcrc1, Usf2, Vav1, Vav3, Vcan, Vegfa, Vegfb, Vegfd, Vim, Vtn, Wnt10a, Wnt11, Wnt3, Wnt4, Xcl1, Xdh, Xpo4, Ybx1, Ywhaz, Zfpm2, Zp1, Zpbp (PMID 19682533)

Toxins, Biological analog results in decreased activity of protein:
- Ace (PMID 25010655)

Toxins, Biological analog results in decreased expression of protein:
- Mbp (PMID 25010655)

Toxins, Biological analog results in increased expression of protein:
- Nos2 (PMID 25010655)

Effects on cell and tissue processes:
- Toxins, Biological analog results in increased cellular lipid catabolic process, in Brain (PMID 25010655)
- Toxins, Biological analog results in decreased glutathione biosynthetic process, in Brain (PMID 25010655)
- Toxins, Biological analog results in decreased monoamine oxidase activity, in Brain (PMID 25010655)
- Toxins, Biological analog results in increased reactive oxygen species metabolic process, in Brain (PMID 25010655)
- Toxins, Biological analog results in increased reactive oxygen species metabolic process, in Blood (PMID 25010655)
